Class: transporter

Ligands:
- 4-AMBA (inhibitor, inhibition, non-selective; pKi 2.3; human; PMID 15930458, 9882198, 19789362)
- Lys[Z(NO2)]-Lys[Z(NO2)] (inhibitor, inhibition; pKi 4.9; human; PMID 16868651)
- Lys[Z(NO2)]-Pro (inhibitor, inhibition, non-selective; pKi 5.0-5.3; human; PMID 11284702)
- Lys[Z(NO2)]-Val (inhibitor, inhibition; pKi 5.7; human; PMID 14706812, 36697632)
- (3,5)-[19F]2-Phe-ψ-Ala (human; PMID 32622809)
- [11C]GlySar (non-selective; human; PMID 18344442)
- [14C]GlySar (non-selective; human; PMID 11284702, 7592745, 9610386, 27543355, 11454935, 9374833, 15567297, 18713951, 9379359, 9753615, 18824524, 9092716, 10578127, 10748266, 15974593, 8843163, 30135242)
- [18F]FEPPG (human; PMID 32024310)
- [3H]-IPP (human; PMID 28315445, 29684535)
- [3H]-LKP (human; PMID 28315445, 29684535)
- [3H]GlySar (non-selective; human; PMID 9706043, 22950754, 16627568, 8956326, 20660104, 11714740, 12538834, 16434549, 11602669, 27903454)
- [3H]mirogabalin (human; PMID 36170033)
- glycyl-[13C3]-sarcosine (human; PMID 34371711)

Target: Peptide transporter 1
Family: SLC15 family of peptide transporters
Genes: human SLC15A1; mouse Slc15a1; rat Slc15a1